Left side:
- (1S)-2-methyl-cyclohexylamine [(1S)-2-methyl-cyclohexylammonium]: CHEBI:195387; formula C7H16N, charge 1; SMILES CC1CCCC[C@@H]1[NH3+]
- NADP(+) [NADP(3−)]: CHEBI:58349; formula C21H25N7O17P3, charge -3; SMILES NC(=O)c1ccc[n+]([C@@H]2O[C@H](COP(=O)([O-])OP(=O)([O-])OC[C@H]3O[C@@H](n4cnc5c(N)ncnc54)[C@H](OP(=O)([O-])[O-])[C@@H]3O)[C@@H](O)[C@H]2O)c1
- H2O [water]: CHEBI:15377; formula H2O, charge 0; SMILES O
Right side:
- 2-methylcyclohexanone: CHEBI:195390; formula C7H12O, charge 0; SMILES CC1CCCCC1=O
- NH4(+) [ammonium]: CHEBI:28938; formula H4N, charge 1; SMILES [NH4+]
- NADPH [NADPH(4−)]: CHEBI:57783; formula C21H26N7O17P3, charge -4; SMILES NC(=O)C1=CN([C@@H]2O[C@H](COP(=O)([O-])OP(=O)([O-])OC[C@H]3O[C@@H](n4cnc5c(N)ncnc54)[C@H](OP(=O)([O-])[O-])[C@@H]3O)[C@@H](O)[C@H]2O)C=CC1
- H(+) [hydron]: CHEBI:15378; formula H, charge 1; SMILES [H+]
Reaction SMILES (left to right): CC1CCCC[C@@H]1[NH3+].NC(=O)C1=CC=C[N+]([C@@H]2O[C@H](COP(=O)([O-])OP(=O)([O-])OC[C@H]3O[C@@H](N4C=NC5=C4N=CN=C5N)[C@H](OP(=O)([O-])[O-])[C@@H]3O)[C@@H](O)[C@H]2O)=C1.[H]O[H]>>CC1CCCCC1=O.[H][N+]([H])([H])[H].NC(=O)C1=CN([C@@H]2O[C@H](COP(=O)([O-])OP(=O)([O-])OC[C@H]3O[C@@H](N4C=NC5=C4N=CN=C5N)[C@H](OP(=O)([O-])[O-])[C@@H]3O)[C@@H](O)[C@H]2O)C=CC1.[H+]
Status: approved, chemically balanced.

These participants make up RHEA:76907: (1S)-2-methyl-cyclohexylamine + NADP(+) + H2O = 2-methylcyclohexanone + NH4(+) + NADPH + H(+)
Comment: Published in: Mayol, O., Bastard, K., Beloti, L., Frese, A., Turkenburg, J.P., Petit, J.L., Mariage, A., Debard, A., Pellouin, V., Perret, A., de Berardinis, V., Zaparucha, A., Grogan, G. and Vergne-Vaxelaire, C. A family of native amine dehydrogenases for the asymmetric reductive amination of ketones. Nature Catalysis 2 (2019) 324–333. DOI:10.1038/s41929-019-0249-z
Specific form of: a secondary alkyl amine + NADP(+) + H2O = a ketone + NH4(+) + NADPH + H(+) (RHEA:74179)
